Text mining of the figure suggests these Homo sapiens genes: TLR2, TLR1, CXCR4, TIRAP, MYD88

Caption: Through its FimA fimbriae, P. gingivalis can bind TLR2 (specifically the TLR2/TLR1 heterodimer; TLR2/1). Through a different structural component of the same molecule, P. gingivalis interacts with CXCR4 which cross-talks with and inhibits the TLR2/1-induced TIRAP/MyD88-mediated antimicrobial pathway. The underlying mechanism involves CXCR4-mediated stimulation of cAMP-dependent protein kinase A (PKA) signaling which limits NF-κB activation and induction of the inducible nitric oxide synthase (iNOS) that generates nitric oxide. The inhibitory effect on the production of nitric oxide, a potent antimicrobial mechanism for intracellular killing, promotes P. gingivalis survival in vitro and in vivo. By activating TLR2/1, P. gingivalis initiates inside-out signaling, which proceeds via phosphatidylinositol 3-kinase (PI3K) and cytohesin-1 to induce the high-affinity conformation of CD11b/CD18 (a β2 integrin also known as complement receptor 3). P. gingivalis binds activated CD11b/CD18 and is thereby internalized in a relatively safe manner as CD11b/CD18 is not linked to potent microbicidal mechanisms. Moreover, the P. gingivalis-CD11b/CD18 interaction activates extracellular signal-related kinase 1/2 (ERK1/2) signaling which downregulates IL-12 p35 and p40 mRNA expression. From reference []. Used by permission.
Paper: Porphyromonas gingivalis: Immune subversion activities and role in periodontal dysbiosis. George Hajishengallis, et al. Curr Oral Health Rep. ;7(1):12-21. PMC7747940, Figure 2
Pathway figure: Porphyromonas gingivalis: Immune subversion activities and role in periodontal dysbiosis
